Hesperidin action on the NFKB signaling pathway
Flavanones as Modulators of Gut Microbiota and Cognitive Function. Natalia Cichon, et al. Molecules. 2025 May;30(10). PMC12113870, F2

Mechanism of hesperidin action on the NF-κB signaling pathway. Hesperidin inhibits the activation of the NF-κB pathway by blocking surface receptors such as TLR4, IL-1R, and TNFR1, leading to the inhibition of the IKK complex and preventing the degradation of the inhibitor IκBα. As a result, the transcription factor NF-κB remains inactive in the cytoplasm, reducing the expression of pro-inflammatory genes (e.g., IL-6, TNF-α, IL-1β). Additionally, hesperidin neutralizes reactive oxygen species (ROS), reducing oxidative stress, which can also activate NF-κB. The overall effect of hesperidin is the reduction of inflammatory responses and oxidative stress. Abbreviations: A20—TNFAIP3 ubiquitin-editing enzyme; CAT—catalase; CIAP1/2—cellular inhibitor of apoptosis protein 1 and 2; COX—cyclooxygenase; COX-2—cyclooxygenase-2; CYLD—cylindromatosis lysine 63 deubiquitinase; GPx—glutathione peroxidase; H2O2—hydrogen peroxide; IKKα—IκB kinase alpha; IKKβ—IκB kinase beta; IL-1R—interleukin-1 receptor; IL-6—interleukin-6; IRAK1/4—interleukin-1 receptor-associated kinase 1 and 4; LOX—lipoxygenase; LUBAC—linear ubiquitin chain assembly complex; MyD88—myeloid differentiation primary response 88; NEMO—NF-κB essential modulator; NF-κB—nuclear factor kappa-light-chain-enhancer of activated B cells; NOX—NADPH oxidase; •O2−—superoxide anion radical; •OH—hydroxyl radical; RIPK1—receptor-interacting serine/threonine-protein kinase 1; SOD—superoxide dismutase; SPATA2—spermatogenesis-associated protein 2; TAB2/3—TAK1-binding proteins 2 and 3; TAK1—transforming growth factor-β-activated kinase 1; TLR4—toll-like receptor 4; TNF-α—tumor necrosis factor alpha; TNFR1—tumor necrosis factor receptor 1; TRADD—TNFR1-associated death domain protein; TRAF2/5—TNF receptor-associated factor 2 and 5; TRAF6—TNF receptor-associated factor 6; XDH—xanthine dehydrogenase. Created in BioRender. Bijak, M. (2025) https://BioRender.com/99h60kh, accessed on 15 May 2025 [25,29,30]

Text mining of the figure suggests these Homo sapiens genes: CYLD, TRADD, TRA, CAP1, CAP2, MT-CO2, TAB2, TAB3, OTULIN, CAT, XDH, LOX
